ckb-4, Protein CKB-4 (Caenorhabditis elegans)
=============================================

Lipid-related gene in the LIPID MAPS Proteome Database (LMP008071). Gene ID 184864. UniProt Q9GZF3.

Synonyms: CELE_F22F7.5
Reactome pathways: Glycerophospholipid biosynthesis; Metabolism; Metabolism of lipids and lipoproteins; Phospholipid metabolism; Synthesis of PC; Synthesis of PE
GO function: choline kinase activity (IDA)
GO process: CDP-choline pathway (IDA)
Domains: Protein kinase-like domain